MNXR195274: reaction in the MetaNetX namespace

Reaction: Spike glycoprotein + m336 scFv = Receptor-inhibitor complex
Not balanced or not checked.

The same reaction in each source database:
- SABIO-RK 15912: Spike glycoprotein + m336 scFv = Receptor-inhibitor complex
